An enzyme class
Reactions measured:
- H2O + 1-Phosphatidyl-D-myo-inositol <-> 1,2-Diacyl-sn-glycerol + 1D-myo-Inositol 1-phosphate
- 1-Phosphatidyl-D-myo-inositol <-> Diacylglycerol + D-myo-Inositol 1,2-cyclic phosphate
- H2O + D-myo-Inositol 1,2-cyclic phosphate <-> 1D-myo-Inositol 1-phosphate

EC 4.6.1.13, phosphatidylinositol diacylglycerol-lyase (SABIO-RK enzyme)
Other names: 1-phosphatidyl-1D-myo-inositol 1,2-diacyl-sn-glycerol-lyase (1D-myo-inositol-1,2-cyclic-phosphate-forming); monophosphatidylinositol phosphodiesterase; phosphatidylinositol phospholipase C; 1-phosphatidylinositol phosphodiesterase; 1-phosphatidyl-D-myo-inositol inositolphosphohydrolase (cyclic-phosphate-forming); 1-phosphatidyl-1D-myo-inositol diacylglycerol-lyase (1,2-cyclic-phosphate-forming)
Class: Lyases > Phosphorus-oxygen lyases > Phosphorus-oxygen lyases